A mathematical model

Compartments: IO2sp; smooth distal dendrite long; IO1sm; IO2sm; ER_spine; IO4sm; adjacent dendrite; soma; main dendrite; smooth distal dendrite short; IO3sm; spine; IO4sp; Extracellular; IO3sp; IO5sp; spiny distal dendrite; IO6sp; ER_adjacent dendrite; IO1sp; IO3spM; IO6spM; IO2smM; smDshortM; AM; PM; spDM; IO1smM; IO2spM; IO4smM; IO4spM; IO5spM; ER_AM; ER_SM; MM; SM; IO3smM; smDlongM; IO1spM

Species
- hKA_IO1spM [IO1spM]: initial 0.746611
- mNaP_PM [PM]: initial 0.0456898
- mCaE_AM [AM]: initial 0.00711235
- hKD_IO2spM [IO2spM]: initial 0.0203779
- mKC3_SM [SM]: initial 0.0640569
- mKM_IO2smM [IO2smM]: initial 0.0360571
- Ca_shell_IO2sm [IO2sm]: initial 4.04648
- mKC3_IO4smM [IO4smM]: initial 0.0641139
- ion_IO1sm [IO1sm]: initial 100
- Ca_IO4sp [IO4sp]: initial 0.04
- hKD_SM [SM]: initial 0.0204526
- zKC3_smDshortM [smDshortM]: initial 0.0100017
- hCaT_SM [SM]: initial 0.0817188
- hKA_IO6spM [IO6spM]: initial 0.746716
- mKD_IO6spM [IO6spM]: initial 0.0375404
- mKC3_IO6spM [IO6spM]: initial 0.0640627
- mCaE_MM [MM]: initial 0.0070943
- Ca_IO4sm [IO4sm]: initial 0.04
- mK23_IO4spM [IO4spM]: initial 0.383606
- hCaE_MM [MM]: initial 0.15702
- hCaT_MM [MM]: initial 0.0818563
- D28kB_spine [spine]: initial 4.21883
- Ca_shell_IO4sp [IO4sp]: initial 4.05269
- hCaE_IO3smM [IO3smM]: initial 0.156881
- mCaP2_smDshortM [smDshortM]: initial 0.00141128
- PABMg_adjacent_dendrite [adjacent dendrite]: initial 60.3499
- zKC3_smDlongM [smDlongM]: initial 0.0100078
- mKC3_IO1spM [IO1spM]: initial 0.0640828
- ion_IO3sm [IO3sm]: initial 100
- hCaT_IO4spM [IO4spM]: initial 0.081485
- hCaE_IO4spM [IO4spM]: initial 0.156329
- Ca_IO3sm [IO3sm]: initial 0.04
- hKA_IO3spM [IO3spM]: initial 0.746865
- PABMg_spine [spine]: initial 60.3481
- CG_adjacent_dendrite [adjacent dendrite]: initial 374.098
- Ca_IO5sp [IO5sp]: initial 0.04
- K_Extracellular [Extracellular]: initial 2500
- mKhh_PM [PM]: initial 0.274343
- mCaP2_IO2smM [IO2smM]: initial 0.00141503
- mKD_IO2smM [IO2smM]: initial 0.0375824
- zK23_SM [SM]: initial 0.168195
- hKD_IO2smM [IO2smM]: initial 0.0204267
- mKC3_IO2smM [IO2smM]: initial 0.0640961
- mKA_SM [SM]: initial 0.0840542
- K_IO1sp [IO1sp]: initial 54400
- Ca_shell_IO1sp [IO1sp]: initial 4.04567
- K_IO3sp [IO3sp]: initial 54400
- ion_IO3sp [IO3sp]: initial 100
- mCaP2_smDlongM [smDlongM]: initial 0.00141301
- h_D_ER_AM [ER_AM]: initial 0.813652
- ion_IO1sp [IO1sp]: initial 100
- Ca_IO1sp [IO1sp]: initial 0.04
- mKhh_IO5spM [IO5spM]: initial 0.274757
- mKA_smDshortM [smDshortM]: initial 0.0839787
- mKM_smDshortM [smDshortM]: initial 0.0359811
- PABCa_adjacent_dendrite [adjacent dendrite]: initial 16.4537
- Ca_Extracellular [Extracellular]: initial 1000
- hKD_IO4smM [IO4smM]: initial 0.0204149
- hCaE_SM [SM]: initial 0.156764
- Ca_shell_adjacent_dendrite [adjacent dendrite]: initial 4.04409
- mCaT_IO6spM [IO6spM]: initial 0.039542
- mKA_IO2smM [IO2smM]: initial 0.0841147
- mCaE_IO2spM [IO2spM]: initial 0.00713716
- mCaT_IO2spM [IO2spM]: initial 0.0396685
- hKA_IO4smM [IO4smM]: initial 0.746447
- hKD_IO3smM [IO3smM]: initial 0.0204777
- zK23_IO3spM [IO3spM]: initial 0.168136
- mCaE_IO5spM [IO5spM]: initial 0.00711134
- hCaE_IO5spM [IO5spM]: initial 0.156778
- hKD_smDshortM [smDshortM]: initial 0.020485
- mKD_smDshortM [smDshortM]: initial 0.0374714
- Ca_shell_Extracellular [Extracellular]: initial 2400
- Ca_shell_soma [soma]: initial 0.127219
- K_main_dendrite [main dendrite]: initial 54400
- Ca_shell_main_dendrite [main dendrite]: initial 4.03905
- Ca_shell_spiny_distal_dendrite [spiny distal dendrite]: initial 4.04374
- Ca_main_dendrite [main dendrite]: initial 0.04
- mKh_PM [PM]: initial 0.191074
- Ca_shell_IO5sp [IO5sp]: initial 4.04381
- Ca_shell_IO6sp [IO6sp]: initial 4.04444
- mKM_IO3spM [IO3spM]: initial 0.0360038
- mKM_IO4spM [IO4spM]: initial 0.0361447
- mCaT_AM [AM]: initial 0.0395352
- mKhh_MM [MM]: initial 0.274476
- hCaE_IO2smM [IO2smM]: initial 0.156643
- K_IO2sm [IO2sm]: initial 54400
- PABCa_spine [spine]: initial 16.4556
- mCaT_smDshortM [smDshortM]: initial 0.0394775
- ion_IO2sm [IO2sm]: initial 100
- mKhh_smDshortM [smDshortM]: initial 0.274597
- Ca_shell_smooth_distal_dendrite_long [smooth distal dendrite long]: initial 4.04358
- mCaE_IO3spM [IO3spM]: initial 0.00710739
- mCaT_IO5spM [IO5spM]: initial 0.0395298
- IP3_spiny_distal_dendrite [spiny distal dendrite]: initial 0.16
- hKD_spDM [spDM]: initial 0.0204564
- Ca_shell_IO1sm [IO1sm]: initial 4.04324
- mKA_IO1spM [IO1spM]: initial 0.0840941
- zK23_IO6spM [IO6spM]: initial 0.168207
- mCaP2_IO4smM [IO4smM]: initial 0.00141579
- mCaE_IO4smM [IO4smM]: initial 0.00712486
- mKA_IO1smM [IO1smM]: initial 0.0840328
- hKA_IO1smM [IO1smM]: initial 0.74682
- zKC3_AM [AM]: initial 0.010009
- mK23_AM [AM]: initial 0.382782
- zK23_smDlongM [smDlongM]: initial 0.168177
- mKhh_IO1smM [IO1smM]: initial 0.274724
- mKD_SM [SM]: initial 0.0375331
- zKC3_IO4smM [IO4smM]: initial 0.0100176
- K_IO4sm [IO4sm]: initial 54400
- mKA_AM [AM]: initial 0.0840542
- mKhh_AM [AM]: initial 0.274774
- Ca_shell_IO2sp [IO2sp]: initial 4.051
- mKC3_IO1smM [IO1smM]: initial 0.064043
- mKA_spDM [spDM]: initial 0.0840454
- hCaE_spDM [spDM]: initial 0.156782
- mCaP2_spDM [spDM]: initial 0.00141312
- mKC3_spDM [spDM]: initial 0.0640512
- zKC3_spDM [spDM]: initial 0.0100082
- mCaT_spDM [spDM]: initial 0.0395285
- hCaT_IO6spM [IO6spM]: initial 0.0817091
- D28k_high_adjacent_dendrite [adjacent dendrite]: initial 72.9377
- ERDensity_D_ER_AM [ER_AM]: initial 1
- hCaT_IO2spM [IO2spM]: initial 0.0815307
- hCaE_IO2spM [IO2spM]: initial 0.156414
- mCaE_IO2smM [IO2smM]: initial 0.00712094
- hCaE_AM [AM]: initial 0.156764
- hCaT_IO5spM [IO5spM]: initial 0.0817265
- hKA_IO2spM [IO2spM]: initial 0.746153
- hCaE_IO6spM [IO6spM]: initial 0.156746
- K_smooth_distal_dendrite_short [smooth distal dendrite short]: initial 54400
- hKA_smDshortM [smDshortM]: initial 0.747003
- hCaT_AM [AM]: initial 0.0817188
- ion_smooth_distal_dendrite_long [smooth distal dendrite long]: initial 100
- mKM_IO2spM [IO2spM]: initial 0.0361209
- mCaP2_IO2spM [IO2spM]: initial 0.00141819
- hKD_IO3spM [IO3spM]: initial 0.0204676
- ion_smooth_distal_dendrite_short [smooth distal dendrite short]: initial 100
- Ca_smooth_distal_dendrite_short [smooth distal dendrite short]: initial 0.04
- mCaE_IO6spM [IO6spM]: initial 0.00711363
- hKA_IO2smM [IO2smM]: initial 0.746541
- K_IO6sp [IO6sp]: initial 54400
- mK23_MM [MM]: initial 0.382298
- hCaT_IO2smM [IO2smM]: initial 0.0816536
- hKD_IO5spM [IO5spM]: initial 0.0204556
- hKA_PM [PM]: initial 0.747373
- mKA_IO4spM [IO4spM]: initial 0.0842713
- mCaE_IO1smM [IO1smM]: initial 0.0071093
- mCaP2_SM [SM]: initial 0.00141336
- mKD_MM [MM]: initial 0.0374293
- mCaE_spDM [spDM]: initial 0.0071111
- mKhh_IO6spM [IO6spM]: initial 0.274795
- hCaE_IO3spM [IO3spM]: initial 0.156834
- mKM_spDM [spDM]: initial 0.0360184
- mKhh_spDM [spDM]: initial 0.274754
- zK23_spDM [spDM]: initial 0.168183
- IP3_spine [spine]: initial 0.16
- PA_spine [spine]: initial 3.19633
- ERDensity [ER_SM]: symbol ERDensity_ER_SM; initial 1
- zKC3_MM [MM]: initial 0.00999669
- mKD_IO5spM [IO5spM]: initial 0.0375272
- mKC3_IO2spM [IO2spM]: initial 0.06417
- mK23_spDM [spDM]: initial 0.382748
- mCaP2_MM [MM]: initial 0.00140985
- mKA_IO4smM [IO4smM]: initial 0.0841422
- zK23_MM [MM]: initial 0.16802
- CGB_adjacent_dendrite [adjacent dendrite]: initial 0.901878
- K_smooth_distal_dendrite_long [smooth distal dendrite long]: initial 54400
- mK23_IO3smM [IO3smM]: initial 0.382559
- mKhh_SM [SM]: initial 0.274774
- zKC3_IO5spM [IO5spM]: initial 0.0100083
- mKC3_IO5spM [IO5spM]: initial 0.0640523
- mKM_IO5spM [IO5spM]: initial 0.0360193
- K_IO5sp [IO5sp]: initial 54400
- D28kB_adjacent_dendrite [adjacent dendrite]: initial 4.2176
- mKD_IO3spM [IO3spM]: initial 0.0375045
- mKhh_IO4smM [IO4smM]: initial 0.27498
- mKC3_smDshortM [smDshortM]: initial 0.064008
- Ca_shell_smooth_distal_dendrite_short [smooth distal dendrite short]: initial 4.0411
- mCaT_IO4smM [IO4smM]: initial 0.0396024
- K_adjacent_dendrite [adjacent dendrite]: initial 54400
- zK23_IO1smM [IO1smM]: initial 0.168165
- mCaP2_IO1smM [IO1smM]: initial 0.00141277
- hKA_MM [MM]: initial 0.747179
- mNaF_PM [PM]: initial 0.00795975
- Ca_adjacent_dendrite [adjacent dendrite]: initial 0.0458053
- ion_IO4sm [IO4sm]: initial 100
- hCaE_smDshortM [smDshortM]: initial 0.156916
- K_spiny_distal_dendrite [spiny distal dendrite]: initial 54400
- hKA_spDM [spDM]: initial 0.746777
- mKD_smDlongM [smDlongM]: initial 0.0375226
- mKC3_smDlongM [smDlongM]: initial 0.0640486
- mKA_smDlongM [smDlongM]: initial 0.0840414
- mCaE_SM [SM]: initial 0.00711235
- ion_spine [spine]: initial 100
- D28k_adjacent_dendrite [adjacent dendrite]: initial 75.7824
- zK23_AM [AM]: initial 0.168195
- mKM_SM [SM]: initial 0.0360233
- mKD_IO4spM [IO4spM]: initial 0.0377105
- CG_spine [spine]: initial 374.098
- mCaT_IO4spM [IO4spM]: initial 0.039701
- mCaE_IO4spM [IO4spM]: initial 0.00714321
- Ca_shell_spine [spine]: initial 4.04409
- mKhh_IO3smM [IO3smM]: initial 0.274637
- mKD_IO3smM [IO3smM]: initial 0.0374854
- zK23_IO4smM [IO4smM]: initial 0.168315
- mKD_IO4smM [IO4smM]: initial 0.0376049
- ion_IO6sp [IO6sp]: initial 100
- mKM_IO4smM [IO4smM]: initial 0.0360725
- mKC3_IO3smM [IO3smM]: initial 0.0640191
- hCaT_IO3smM [IO3smM]: initial 0.0817819
- mKC3_AM [AM]: initial 0.0640569
- mKM_AM [AM]: initial 0.0360233
- hKA_IO3smM [IO3smM]: initial 0.746945
- mCaE_smDlongM [smDlongM]: initial 0.00711053
- mCaT_MM [MM]: initial 0.0394381
- mKC3_MM [MM]: initial 0.0639745
- K_IO4sp [IO4sp]: initial 54400
- hCaE_IO4smM [IO4smM]: initial 0.156587
- mCaP2_IO3spM [IO3spM]: initial 0.0014124
- Ca_IO2sp [IO2sp]: initial 0.04
- hCaT_smDlongM [smDlongM]: initial 0.0817326
- mKM_PM [PM]: initial 0.0359204
- Ca_spine [spine]: initial 0.0458218
- zKC3_SM [SM]: initial 0.010009
- Mg_adjacent_dendrite [adjacent dendrite]: initial 590
- mKM_IO1spM [IO1spM]: initial 0.0360456
- hKA_IO4spM [IO4spM]: initial 0.746009
- PA_adjacent_dendrite [adjacent dendrite]: initial 3.19643
- mKM_MM [MM]: initial 0.0359522
- Na_soma [soma]: initial 10000
- mK23_smDlongM [smDlongM]: initial 0.382733
- mKhh_IO4spM [IO4spM]: initial 0.275282
- hKD_IO4spM [IO4spM]: initial 0.0203598
- mKhh_IO3spM [IO3spM]: initial 0.274692
- Ca_shell_IO3sp [IO3sp]: initial 4.04239
- ion_spiny_distal_dendrite [spiny distal dendrite]: initial 100
- mCaT_IO1smM [IO1smM]: initial 0.0395188
- hKA_smDlongM [smDlongM]: initial 0.74679
- Ca_IO6sp [IO6sp]: initial 0.04
- mCaT_SM [SM]: initial 0.0395352
- mCaP2_IO6spM [IO6spM]: initial 0.00141361
- mKM_IO6spM [IO6spM]: initial 0.0360283
- mKC3_IO4spM [IO4spM]: initial 0.0641975
- IP3_soma [soma]: initial 0.16
- IP3_main_dendrite [main dendrite]: initial 0.16
- IP3_smooth_distal_dendrite_short [smooth distal dendrite short]: initial 0.16
- ion_main_dendrite [main dendrite]: initial 100
- ion_IO2sp [IO2sp]: initial 100
- hCaT_spDM [spDM]: initial 0.0817283
- mCaE_smDshortM [smDshortM]: initial 0.00710163
- zKC3_IO4spM [IO4spM]: initial 0.0100301
- K_IO2sp [IO2sp]: initial 54400
- hCaT_IO1smM [IO1smM]: initial 0.081742
- hCaE_IO1smM [IO1smM]: initial 0.156807
- hKD_MM [MM]: initial 0.0205073
- Ca_soma [soma]: initial 0.04
- hCaT_IO4smM [IO4smM]: initial 0.0816238
- hCaE_smDlongM [smDlongM]: initial 0.15679
- mKA_PM [PM]: initial 0.0838701
- hCaE_IO1spM [IO1spM]: initial 0.156684
- zK23_IO5spM [IO5spM]: initial 0.168185
- hKA_AM [AM]: initial 0.746747
- hKD_AM [AM]: initial 0.0204526
- hCaT_IO3spM [IO3spM]: initial 0.0817565
- mKM_IO1smM [IO1smM]: initial 0.0360113
- mCaP2_IO3smM [IO3smM]: initial 0.00141175
- zKC3_IO1spM [IO1spM]: initial 0.0100129
- mK23_IO1spM [IO1spM]: initial 0.382933
- zK23_IO1spM [IO1spM]: initial 0.168249
- mKD_IO2spM [IO2spM]: initial 0.0376757
- Ca_smooth_distal_dendrite_long [smooth distal dendrite long]: initial 0.04
- mCaP2_IO1spM [IO1spM]: initial 0.00141446
- mCaE_IO1spM [IO1spM]: initial 0.00711802
- zKC3_IO6spM [IO6spM]: initial 0.0100099
- hKD_IO1spM [IO1spM]: initial 0.0204355
- hKD_smDlongM [smDlongM]: initial 0.0204581
- mK23_IO6spM [IO6spM]: initial 0.382816
- ion_IO5sp [IO5sp]: initial 100
- hKD_IO6spM [IO6spM]: initial 0.0204487
- mKA_IO5spM [IO5spM]: initial 0.0840471
- D28k_high_spine [spine]: initial 72.9365
- CGB_spine [spine]: initial 0.902202
- mCaT_IO1spM [IO1spM]: initial 0.0395657
- hCaT_IO1spM [IO1spM]: initial 0.0816757
- D28kB_high_spine [spine]: initial 7.06353
- zK23_IO4spM [IO4spM]: initial 0.168492
- zK23_IO3smM [IO3smM]: initial 0.168115
- Ca_ER_adjacent_dendrite [ER_adjacent dendrite]: initial 400
- h_ER_SM [ER_SM]: initial 0.813597
- Ca_ER_spine [ER_spine]: initial 400
- zKC3_IO2spM [IO2spM]: initial 0.010026
- ion_adjacent_dendrite [adjacent dendrite]: initial 100
- zK23_smDshortM [smDshortM]: initial 0.168091
- mK23_smDshortM [smDshortM]: initial 0.382494
- Ca_IO2sm [IO2sm]: initial 0.04
- hNaF_PM [PM]: initial 0.261378
- mKD_AM [AM]: initial 0.037533
- K_IO3sm [IO3sm]: initial 54400
- mCaT_IO3spM [IO3spM]: initial 0.0395085
- zKC3_IO3spM [IO3spM]: initial 0.0100049
- hCaT_smDshortM [smDshortM]: initial 0.0818004
- mCaT_smDlongM [smDlongM]: initial 0.0395254
- mKhh_IO1spM [IO1spM]: initial 0.274867
- mKD_IO1spM [IO1spM]: initial 0.0375656
- Ca_shell_IO3sm [IO3sm]: initial 4.04178
- mKhh_IO2spM [IO2spM]: initial 0.275182
- mK23_IO3spM [IO3spM]: initial 0.382649
- mKD_spDM [spDM]: initial 0.0375259
- ion_Extracellular [Extracellular]: initial 100
- mKA_IO3spM [IO3spM]: initial 0.0840193
- mCaP2_IO5spM [IO5spM]: initial 0.00141317
- mK23_IO4smM [IO4smM]: initial 0.383116
- hKA_IO5spM [IO5spM]: initial 0.746771
- mK23_IO1smM [IO1smM]: initial 0.3827
- mKhh_IO2smM [IO2smM]: initial 0.274916
- mKhh_smDlongM [smDlongM]: initial 0.274744
- mKA_MM [MM]: initial 0.0839271
- mK23_IO5spM [IO5spM]: initial 0.382754
- mCaP2_IO4spM [IO4spM]: initial 0.00141936
- mKA_IO3smM [IO3smM]: initial 0.0839958
- mKA_IO2spM [IO2spM]: initial 0.0842288
- zKC3_IO2smM [IO2smM]: initial 0.0100149
- mK23_IO2smM [IO2smM]: initial 0.383011
- mCaP2_AM [AM]: initial 0.00141336
- zK23_IO2smM [IO2smM]: initial 0.168278
- mK23_IO2spM [IO2spM]: initial 0.383445
- zK23_IO2spM [IO2spM]: initial 0.168434
- mCaP2_PM [PM]: initial 0.00140828
- K_spine [spine]: initial 54400
- mKD_IO1smM [IO1smM]: initial 0.0375155
- mKM_IO3smM [IO3smM]: initial 0.0359906
- Ca_IO3sp [IO3sp]: initial 0.04
- D28k_spine [spine]: initial 75.7812
- Mg_spine [spine]: initial 590
- hKD_IO1smM [IO1smM]: initial 0.0204618
- mKA_IO6spM [IO6spM]: initial 0.0840632
- zKC3_IO1smM [IO1smM]: initial 0.0100069
- Ca_D_Extracellular [Extracellular]: initial 2400
- ion_IO4sp [IO4sp]: initial 100
- mCaT_IO2smM [IO2smM]: initial 0.0395813
- mCaT_IO3smM [IO3smM]: initial 0.0394906
- Ca_shell_IO4sm [IO4sm]: initial 4.04757
- K_IO1sm [IO1sm]: initial 54400
- mKM_smDlongM [smDlongM]: initial 0.0360161
- hKA_SM [SM]: initial 0.746747
- D28kB_high_adjacent_dendrite [adjacent dendrite]: initial 7.06234
- Na_Extracellular [Extracellular]: initial 140000
- Ca_spiny_distal_dendrite [spiny distal dendrite]: initial 0.04
- Ca_IO1sm [IO1sm]: initial 0.04
- ion_soma [soma]: initial 100
- mKC3_IO3spM [IO3spM]: initial 0.0640343
- zKC3_IO3smM [IO3smM]: initial 0.0100034
- mK23_SM [SM]: initial 0.382782
- K_soma [soma]: initial 54400
- IP3_adjacent_dendrite [adjacent dendrite]: initial 0.16
- mCaE_IO3smM [IO3smM]: initial 0.00710406

Reactions
1. CaEGate_m_IO1smM: (nothing) => mCaE_IO1smM [IO1smM]
   rate = (scaleGate * stim * (mCaE_infin - mCaE_IO1smM) / tau_mCaE)
   with mCaE_infin = (alpha_mCaE / (alpha_mCaE + beta_mCaE)) molecules.um-2, tau_mCaE = (4.0 / (q10 * (alpha_mCaE + beta_mCaE))) molecules.um-2.s-1, beta_mCaE = (E / (F + exp(((G + Voltage_IO1smM) / H)))), H = 4 1, G = 26 1, F = 1 1, E = 0.18, alpha_mCaE = (A / (B + exp(((C + Voltage_IO1smM) / D)))), D = -8 1, C = 7 1, B = 1 1, A = 2.6
   in IO1smM
2. CaEGate_h_SpD0M: (nothing) => hCaE_IO2smM [IO2smM]
   rate = (scaleGate * stim * (hCaE_infin - hCaE_IO2smM) / tau_hCaE)
   with hCaE_infin = (alpha_hCaE / (alpha_hCaE + beta_hCaE)) molecules.um-2, tau_hCaE = (10.0 / (q10 * (alpha_hCaE + beta_hCaE))) molecules.um-2.s-1, beta_hCaE = (E / (F + exp(((G + Voltage_IO2smM) / H)))), H = -10 1, G = 42 1, F = 1 1, E = 0.19, alpha_hCaE = (A / (B + exp(((C + Voltage_IO2smM) / D)))), D = 8 1, C = 32 1, B = 1 1, A = 0.0025
   in IO2smM
3. K23Gate_m_IO3smM: (nothing) => mK23_IO3smM [IO3smM]
   rate = (1000.0 * stim * (mK23_infin - mK23_IO3smM) / tau_mK23)
   with mK23_infin = (25.0 / (25.0 + beta_mK23)), tau_mK23 = (1.0 / (25.0 + beta_mK23)), beta_mK23 = (E / (F + exp(((G + Voltage_IO3smM) / H)))), H = 10 1, G = 5 1, F = 0 1, E = 0.075 1.0E-12 m2.s.item-1
   in IO3smM
4. KDGate_h_IO1smM: (nothing) => hKD_IO1smM [IO1smM]
   rate = (scaleGate * stim * (hKD_infin - hKD_IO1smM) / tau_hKD)
   with hKD_infin = (alpha_hKD / (alpha_hKD + beta_hKD)) molecules.um-2, tau_hKD = (1.0 / (1.6 * q10 * (alpha_hKD + beta_hKD))) molecules.um-2.s-1, beta_hKD = (E / (F + exp(((G + Voltage_IO1smM) / H)))), H = -8 1, G = 83 1, F = 1 1, E = 0.0055, alpha_hKD = (A / (B + exp(((C + Voltage_IO1smM) / D)))), D = 8 1, C = 89 1, B = 1 1, A = 0.0015
   in IO1smM
5. CaTGate_h_maindend: (nothing) => hCaT_MM [MM]
   rate = (1000.0 * stim * (hCaT_infin - hCaT_MM) / tau_hCaT)
   with hCaT_infin = (alpha_hCaT / (alpha_hCaT + beta_hCaT)) molecules.um-2, tau_hCaT = (1.0 / (q10 * (alpha_hCaT + beta_hCaT))) molecules.um-2.s-1, beta_hCaT = (E / (F + exp(((G + v_MM) / H)))), H = -10 1, G = 50 1, F = 1 1, E = 0.19, alpha_hCaT = (A / (B + exp(((C + v_MM) / D)))), D = 8 1, C = 40 1, B = 1 1, A = 0.0025
   in MM
6. IP3deg_adjacent_dendrite: IP3_adjacent_dendrite [adjacent dendrite] => (nothing)
   modifier: IP3_spine [spine]
   rate = (biochemOn * ((D * (rneck ^ 2.0) * (IP3_adjacent_dendrite - IP3_spine) / lneck / (r_d ^ 2.0) / l_star) + (D * (IP3_adjacent_dendrite - IP3_F) / l_star / lc)))
   with D = 283, IP3_F = 0.16
   in adjacent dendrite
7. KAGate_h_IO3spM: (nothing) => hKA_IO3spM [IO3spM]
   rate = (1000.0 * stim * (hKA_infin - hKA_IO3spM) / tau_hKA)
   with tau_hKA = (1.0 / (q10 * (alpha_hKA + beta_hKA))) molecules.um-2.s-1, hKA_infin = (alpha_hKA / (alpha_hKA + beta_hKA)) molecules.um-2, beta_hKA = (E / (F + exp(((G + Voltage_IO3spM) / H)))), H = -10 1, G = 13 1, F = 1 1, E = 1.3, alpha_hKA = (A / (B + exp(((C + Voltage_IO3spM) / D)))), D = 8 1, C = 50 1, B = 1 1, A = 0.0175
   in IO3spM
8. KC3Gate_m_IO1spM: (nothing) => mKC3_IO1spM [IO1spM]
   rate = (scaleGate * stim * (mKC3_infin - mKC3_IO1spM) / tau_mKC3)
   with mKC3_infin = (7.5 / (7.5 + beta_mKC3)) molecules.um-2, tau_mKC3 = (1.0 / (7.5 + beta_mKC3)) molecules.um-2.s-1, beta_mKC3 = (E / (F + exp(((G + Voltage_IO1spM) / H)))) 1.0E-12 m2.item-1, H = 14.9 1, G = -35 1, F = 0 1, E = 0.11 1.0E-12 m2.s.item-1
   in IO1spM
9. drive_pump_adjacent_dendrite: (nothing) => Ca_shell_adjacent_dendrite [adjacent dendrite]
   rate = (pumpon * drive_pump)
   with drive_pump = - (Ca_shell_adjacent_dendrite * kt / (Ca_shell_adjacent_dendrite + kd)) uM.s-1, pumpon = 1 1
   in adjacent dendrite
10. KhhGate_m_IO5spM: (nothing) => mKhh_IO5spM [IO5spM]
   rate = (1000.0 * stim * (mKhh_infin - mKhh_IO5spM) / tau_mKhh)
   with tau_mKhh = (1.0 / (q10 * (alpha_mKhh + beta_mKhh))) molecules.um-2.s-1, mKhh_infin = (alpha_mKhh / (alpha_mKhh + beta_mKhh)) molecules.um-2, beta_mKhh = (0.125 * exp( - (0.0125 * (65.0 + Voltage_IO5spM)))), alpha_mKhh = (0.01 * ((10.0 * (abs( - (0.1 * (55.0 + Voltage_IO5spM))) < 1.0E-6) * (1.0 + (0.05 * (55.0 + Voltage_IO5spM)))) - ((abs( - (0.1 * (55.0 + Voltage_IO5spM))) > 1.0E-6) * (55.0 + Voltage_IO5spM) / ( - 1.0 + exp( - (0.1 * (55.0 + Voltage_IO5spM)))))))
   in IO5spM
11. KDGate_h_IO2smM: (nothing) => hKD_IO2smM [IO2smM]
   rate = (scaleGate * stim * (hKD_infin - hKD_IO2smM) / tau_hKD)
   with hKD_infin = (alpha_hKD / (alpha_hKD + beta_hKD)) molecules.um-2, tau_hKD = (1.0 / (1.6 * q10 * (alpha_hKD + beta_hKD))) molecules.um-2.s-1, beta_hKD = (E / (F + exp(((G + Voltage_IO2smM) / H)))), H = -8 1, G = 83 1, F = 1 1, E = 0.0055, alpha_hKD = (A / (B + exp(((C + Voltage_IO2smM) / D)))), D = 8 1, C = 89 1, B = 1 1, A = 0.0015
   in IO2smM
12. KC3Gate_z_adjden: (nothing) => zKC3_AM [AM]
   modifier: Ca_shell_adjacent_dendrite [adjacent dendrite]
   rate = (1000.0 * stim * (zKC3_infin - zKC3_AM) / tau_zKC3)
   with zKC3_infin = (1.0 / (1.0 + alpha_zKC3)) molecules.um-2, alpha_zKC3 = (400.0 / Ca_shell_adjacent_dendrite) 1.0E-12 m2.item-1
   in AM
13. K23Gate_m_smoothdistdenlong: (nothing) => mK23_smDlongM [smDlongM]
   rate = (1000.0 * stim * (mK23_infin - mK23_smDlongM) / tau_mK23)
   with mK23_infin = (25.0 / (25.0 + beta_mK23)), tau_mK23 = (1.0 / (25.0 + beta_mK23)), beta_mK23 = (E / (F + exp(((G + Voltage_smDlongM) / H)))), H = 10 1, G = 5 1, F = 0 1, E = 0.075 1.0E-12 m2.s.item-1
   in smDlongM
14. KAGate_m_smoothdistdenlong: (nothing) => mKA_smDlongM [smDlongM]
   rate = (1000.0 * stim * (mKA_infin - mKA_smDlongM) / tau_mKA)
   with mKA_infin = (alpha_mKA / (alpha_mKA + beta_mKA)) molecules.um-2, tau_mKA = (1.0 / (q10 * (alpha_mKA + beta_mKA))), beta_mKA = (E / (F + exp(((G + Voltage_smDlongM) / H)))), H = 4 1, G = 30 1, F = 1 1, E = 0.49, alpha_mKA = (A / (B + exp(((C + Voltage_smDlongM) / D)))), D = -12 1, C = 27 1, B = 1 1, A = 1.4
   in smDlongM
15. KMGate_m_spine: (nothing) => mKM_SM [SM]
   rate = ((mKM_infin - mKM_SM) / tau_mKM)
   with mKM_infin = (1.0 / (1.0 + exp( - (0.1 * (35.0 + v_SM))))) molecules.um-2, tau_mKM = (200.0 / (3.3 * scaletau * q10 * (exp((0.025 * (35.0 + v_SM))) + exp( - (0.05 * (35.0 + v_SM)))))) molecules.um-2.s-1
   in SM
16. KDGate_m_IO1spM: (nothing) => mKD_IO1spM [IO1spM]
   rate = (scaleGate * stim * (mKD_infin - mKD_IO1spM) / tau_mKD)
   with mKD_infin = (alpha_mKD / (alpha_mKD + beta_mKD)) molecules.um-2, tau_mKD = (10.0 / (q10 * (alpha_mKD + beta_mKD))) molecules.um-2.s-1, beta_mKD = (E / (F + exp(((G + Voltage_IO1spM) / H)))), H = 14.5 1, G = 99 1, F = 1 1, E = 35, alpha_mKD = (A / (B + exp(((C + Voltage_IO1spM) / D)))), D = -12.5 1, C = 17 1, B = 1 1, A = 8.5
   in IO1spM
17. CaP2Gate_m_soma: (nothing) => mCaP2_PM [PM]
   rate = (1000.0 * stim * (mCaP2_infin - mCaP2_PM) / tau_mCaP2)
   with mCaP2_infin = (alpha_mCaP2 / (alpha_mCaP2 + beta_mCaP2)) molecules.um-2, tau_mCaP2 = (1.0 / (q10 * (alpha_mCaP2 + beta_mCaP2))), beta_mCaP2 = (E / (F + exp(((G + v) / H)))), H = 14.5 1, G = 74 1, F = 1 1, E = 35, alpha_mCaP2 = (A / (B + exp(((C + v) / D)))), D = -12.5 1, C = -8 1, B = 1 1, A = 8.5
   in PM
18. KC3Gate_m_adjden: (nothing) => mKC3_AM [AM]
   rate = (1000.0 * stim * (mKC3_infin - mKC3_AM) / tau_mKC3)
   with mKC3_infin = (7.5 / (7.5 + beta_mKC3)) molecules.um-2, tau_mKC3 = (1.0 / (7.5 + beta_mKC3)) molecules.um-2.s-1, beta_mKC3 = (E / (F + exp(((G + v_AM) / H)))) 1.0E-12 m2.item-1, H = 14.9 1, G = -35 1, F = 0 1, E = 0.11 1.0E-12 m2.s.item-1
   in AM
19. IP3_degr: IP3_spine [spine] => (nothing)
   rate = (spineBiochemon * Kdegr * (IP3_spine - IP3_CytosolS))
   with Kdegr = 0.14 s-1, IP3_CytosolS = 0.16 uM
   in spine
20. KC3Gate_m_smoothdistdenshort: (nothing) => mKC3_smDshortM [smDshortM]
   rate = (1000.0 * stim * (mKC3_infin - mKC3_smDshortM) / tau_mKC3)
   with mKC3_infin = (7.5 / (7.5 + beta_mKC3)) molecules.um-2, tau_mKC3 = (1.0 / (7.5 + beta_mKC3)) molecules.um-2.s-1, beta_mKC3 = (E / (F + exp(((G + Voltage_smDshortM) / H)))) 1.0E-12 m2.item-1, H = 14.9 1, G = -35 1, F = 0 1, E = 0.11 1.0E-12 m2.s.item-1
   in smDshortM
21. CaEGate_h_maindend: (nothing) => hCaE_MM [MM]
   rate = (1000.0 * stim * (hCaE_infin - hCaE_MM) / tau_hCaE)
   with hCaE_infin = (alpha_hCaE / (alpha_hCaE + beta_hCaE)) molecules.um-2, tau_hCaE = (10.0 / (q10 * (alpha_hCaE + beta_hCaE))) molecules.um-2.s-1, beta_hCaE = (E / (F + exp(((G + v_MM) / H)))), H = -10 1, G = 42 1, F = 1 1, E = 0.19, alpha_hCaE = (A / (B + exp(((C + v_MM) / D)))), D = 8 1, C = 32 1, B = 1 1, A = 0.0025
   in MM
22. CaEGate_h_IO1smM: (nothing) => hCaE_IO1smM [IO1smM]
   rate = (scaleGate * stim * (hCaE_infin - hCaE_IO1smM) / tau_hCaE)
   with hCaE_infin = (alpha_hCaE / (alpha_hCaE + beta_hCaE)) molecules.um-2, tau_hCaE = (10.0 / (q10 * (alpha_hCaE + beta_hCaE))) molecules.um-2.s-1, beta_hCaE = (E / (F + exp(((G + Voltage_IO1smM) / H)))), H = -10 1, G = 42 1, F = 1 1, E = 0.19, alpha_hCaE = (A / (B + exp(((C + Voltage_IO1smM) / D)))), D = 8 1, C = 32 1, B = 1 1, A = 0.0025
   in IO1smM
23. K23Gate_z_smoothdistdenlong: (nothing) => zK23_smDlongM [smDlongM]
   modifiers: Ca_shell_smooth_distal_dendrite_long [smooth distal dendrite long], Ca_smooth_distal_dendrite_long [smooth distal dendrite long]
   rate = (1000.0 * stim * (zK23_infin - zK23_smDlongM) / tau_zK23)
   with zK23_infin = (1.0 / (1.0 + alpha_zK23)) molecules.um-2, alpha_zK23 = (20.0 / (Ca_shell_smooth_distal_dendrite_long + Ca_smooth_distal_dendrite_long - Ca_basal)) 1.0E-12 m2.item-1
   in smDlongM
24. D28kB_high_deg_adjacent_dendrite: D28kB_high_adjacent_dendrite [adjacent dendrite] => (nothing)
   modifier: D28kB_high_spine [spine]
   rate = (biochemOn * ((D * (rneck ^ 2.0) * (D28kB_high_adjacent_dendrite - D28kB_high_spine) / lneck / (r_d ^ 2.0) / l_star) + (D * (D28kB_high_adjacent_dendrite - D28kB_high_F) / l_star / lc)))
   with D = 28 um2.s-1, D28kB_high_F = 6.98896 uM
   in adjacent dendrite
25. KC3Gate_m_IO1smM: (nothing) => mKC3_IO1smM [IO1smM]
   rate = (scaleGate * stim * (mKC3_infin - mKC3_IO1smM) / tau_mKC3)
   with mKC3_infin = (7.5 / (7.5 + beta_mKC3)) molecules.um-2, tau_mKC3 = (1.0 / (7.5 + beta_mKC3)) molecules.um-2.s-1, beta_mKC3 = (E / (F + exp(((G + Voltage_IO1smM) / H)))) 1.0E-12 m2.item-1, H = 14.9 1, G = -35 1, F = 0 1, E = 0.11 1.0E-12 m2.s.item-1
   in IO1smM
26. KC3Gate_m_spine: (nothing) => mKC3_SM [SM]
   rate = (1000.0 * spineElectrophysiolon * stim * (mKC3_infin - mKC3_SM) / tau_mKC3)
   with mKC3_infin = (7.5 / (7.5 + beta_mKC3)) molecules.um-2, tau_mKC3 = (1.0 / (7.5 + beta_mKC3)) molecules.um-2.s-1, beta_mKC3 = (E / (F + exp(((G + v_SM) / H)))) 1.0E-12 m2.item-1, H = 14.9 1, G = -35 1, F = 0 1, E = 0.11 1.0E-12 m2.s.item-1
   in SM
27. CaEGate_h_IO2spM: (nothing) => hCaE_IO2spM [IO2spM]
   rate = (scaleGate * stim * (hCaE_infin - hCaE_IO2spM) / tau_hCaE)
   with hCaE_infin = (alpha_hCaE / (alpha_hCaE + beta_hCaE)) molecules.um-2, tau_hCaE = (10.0 / (q10 * (alpha_hCaE + beta_hCaE))) molecules.um-2.s-1, beta_hCaE = (E / (F + exp(((G + Voltage_IO2spM) / H)))), H = -10 1, G = 42 1, F = 1 1, E = 0.19, alpha_hCaE = (A / (B + exp(((C + Voltage_IO2spM) / D)))), D = 8 1, C = 32 1, B = 1 1, A = 0.0025
   in IO2spM
28. PA_Ca: PA_spine [spine] + Ca_spine [spine] <=> PABCa_spine [spine]
   rate = (((Kf * PA_spine) * Ca_spine) - (Kr * PABCa_spine))
   with Kf = (107.0 * spineBiochemon) s-1.uM-1, Kr = (0.95 * spineBiochemon) s-1
   in spine
29. drive_channel_spine: (nothing) => Ca_shell_spine [spine]
   modifiers: mCaT_SM [SM], hCaT_SM [SM], mCaP2_SM [SM], mCaE_SM [SM], hCaE_SM [SM]
   rate = ((drive_channel > 0.0) * drive_channel)
   with drive_channel = (Ica_SM / (2.0 * _F_nmol_ * depth)) uM.s-1, Ica_SM = ((gCaP2 * (VCaP2 - Voltage_SM)) + (gCaT * (VCaT - Voltage_SM)) + (gCaE * (VCaE - Voltage_SM))) pA.um-2, gCaT = (gCaTmax * mCaT_SM * hCaT_SM) nS.um-2, gCaP2 = (gCaP2max * mCaP2_SM) nS.um-2, gCaE = (gCaEmax * mCaE_SM * hCaE_SM) nS.um-2
   in spine

This is Brown et al 2010 Purkinje MultiCompartmental Combined Biochem and Electrophysiol (Virtual Cell model).



cloned from '...................SherryAnn_Journal' owned by user anu
cloned from 'SherryAnn_Journal' owned by user Brown
This is the PPR Model, a simplified model of the cerebellar Purkinje neuron that combines electrophysiology with detailed biochemistry. This model accompanies the 2010 manuscript entitled "Virtual NEURON: a Strategy For Merged Biochemical and Electrophysiological Modeling" by Sherry-Ann Brown, Ion Moraru, James Schaff, and Leslie M. Loew.

The PPR model developed in NEURON can be accessed in ModelDb (http://senselab.med.yale.edu/ModelDb/) by searching for the authors. 

Compartment mapping to manuscript description in Figure 1b:

i - soma
ii - maindendite
iii - smoothdistaldendriteshort
iv - smoothdistaldendritelong
v - spinydistaldendrite
vi - adjacentdendrite
vii - spine
viii - IO1smoooth
ix - IO1spiny
x - IO2smooth
xi - IO2spiny
xii - IO3smooth
xiii - IO3spiny
xiv - IO4smooth
xv - IO4spiny
xvi - IO5spiny
xvii - IO6spiny (part 1 of 8)